# glutathione:cystine oxidoreductase
KEGG reaction R01109

Equation
Cystine + 2 Glutathione <=> Glutathione disulfide + 2 Cysteine

Compounds
* Glutathione (C00051, C10H17N3O6S)
* Glutathione disulfide (C00127, C20H32N6O12S2)
* Cysteine (C00736, C3H7NO2S)
* Cystine (C01420, C6H12N2O4S2)

Substrate-product pairs
* Glutathione / Glutathione disulfide (RC00011)
* Cysteine / Cystine (RC00011)

Pathways
* Glutathione metabolism (map00480)
* Metabolic pathways (map01100)

Enzymes
* glutathione---cystine transhydrogenase (EC 1.8.4.4)

Cross-references
* RHEA: 12616
